Cfb, Cfd, Cfh mouse PMID:27564415
Organism: Mus musculus
Type: Gene Ontology causal activity model
Gene products: Cfb, Cfd, Cfh

Activities:
1. activity of Cfb [PMID 27564415]
   input: Cfh [PMID 27564415]
   is causally upstream of or within complement activation, alternative pathway [PMID 27564415]
2. activity of Cfh [PMID 27564415]
   is causally upstream of or within complement activation, alternative pathway [PMID 27564415]
3. activity of Cfb [PMID 27564415]
   is causally upstream of or within complement activation, alternative pathway [PMID 27564415]
4. activity of Cfd [PMID 27564415]
   is causally upstream of or within complement activation, alternative pathway [PMID 27564415]
Other statements:
- Cfb
- Cfh
- complement activation, alternative pathway
- molecular_function